MNXR163877: queuosine34 in tRNA:acceptor oxidoreductase

Reaction: Reduced acceptor + Epoxyqueuosine in tRNA = tRNA queuine + Acceptor + H2O
Not balanced or not checked.
Compounds:
- Reduced acceptor (MNXM1102419; keggC:C00030)
- Epoxyqueuosine in tRNA (MNXM742026; keggC:C19647), C27H40N5O23P3*2, charge 0, SMILES [*][C@@H]1O[C@H](COP(=O)(O)O[C@H]2[C@@H](O)[C@H](N3C=C(CN[C@@H]4[C@@H](O)[C@@H](O)[C@@H]5O[C@H]45)C4=C3N=C(N)NC4=O)O[C@@H]2COP(=O)(O)O[C@H]2[C@@H](O)[C@H]([*])O[C@@H]2COP(=O)(O)O)[C@@H](O)[C@H]1O
- tRNA queuine (MNXM728023; keggC:C01978), C27H40N5O22P3*2, charge 0, SMILES [*][C@@H]1O[C@H](COP(=O)(O)O[C@H]2[C@@H](O)[C@H](N3C=C(CN[C@H]4C=C[C@H](O)[C@@H]4O)C4=C3N=C(N)NC4=O)O[C@@H]2COP(=O)(O)O[C@H]2[C@@H](O)[C@H]([*])O[C@@H]2COP(=O)(O)O)[C@@H](O)[C@H]1O
- Acceptor (MNXM8975; keggC:C00028)
- H2O (WATER; mnx:WATER), H2O, charge 0, SMILES [H]O[H]
EC numbers: 1.17.99.6 (epoxyqueuosine reductase)

The same reaction in each source database:
- KEGG R12500 (queuosine34 in tRNA:acceptor oxidoreductase): tRNA queuine + Acceptor + H2O <=> Epoxyqueuosine in tRNA + Reduced acceptor
